# orsellenic acid P450 oxidase
KEGG ortholog K21257
Symbol: calO2
EC: 1.14.-.-

Reactions catalysed
* 5-Iodo-2-methoxyorsellinate-[acp] <=> 3-Hydroxy-5-iodo-2-methoxyorsellinate-[acp] (R11415)

Pathways
* Biosynthesis of enediyne antibiotics (map01059)
* Metabolic pathways (map01100)
* Biosynthesis of secondary metabolites (map01110)

Modules
* Calicheamicin biosynthesis, calicheamicinone => calicheamicin (M00833)
* Calicheamicin orsellinate moiety biosynthesis, malonyl-CoA => orsellinate-ACP => 5-iodo-2,3-dimethoxyorsellinate-ACP (M00834)

Functional classification
* KEGG Orthology (KO) > Brite Hierarchies > Protein families: metabolism > Polyketide biosynthesis proteins
* Polyketide biosynthesis proteins > Polyketide tailoring proteins > Oxygenase

Cross-references
* COG: COG2124

References
* Ahlert J et al. The calicheamicin gene cluster and its iterative type I enediyne PKS. Science 297:1173-6 (2002) doi:10.1126/science.1072105
* McCoy JG et al. Structural characterization of CalO2: a putative orsellinic acid P450 oxidase in the calicheamicin biosynthetic pathway. Proteins 74:50-60 (2009) doi:10.1002/prot.22131
